Relations of Homo sapiens IDI1 in PhosphoSitePlus, through Pathway Commons

IDI1 has its phosphorylation controlled by CHEK1 [PMID 21851590].